MNXR165210: reaction in the MetaNetX namespace

Reaction: 3-decanone + H(+) + O2 + NADPH = NADP(+) + heptyl propanoate + H2O
Mass and charge balanced.
EC numbers: 1.14.13.M76

The same reaction in each source database:
- MetaCyc RXN-21011: decan-3-one + NADPH + H+ + dioxygen => heptyl propanoate + NADP+ + H2O
